Reaction: L-asparagine + diphosphate + H(+) + AMP + L-glutamate = L-aspartate + L-glutamine + ATP + H2O
Mass and charge balanced.
Compounds:
- L-asparagine (MNXM1107821; chebi:58048), C4H8N2O3, charge 0, SMILES NC(=O)C[C@H]([NH3+])C(=O)[O-]
- diphosphate (MNXM11; chebi:33019), HO7P2, charge -3, SMILES [H]OP(=O)([O-])OP(=O)([O-])[O-]
- H(+) (MNXM1; mnx:PROTON), H, charge 1, SMILES [H+]
- AMP (MNXM728294; chebi:456215), C10H12N5O7P, charge -2, SMILES NC1=NC=NC2=C1N=CN2[C@@H]1O[C@H](COP(=O)([O-])[O-])[C@@H](O)[C@H]1O
- L-glutamate (MNXM741173; chebi:29985), C5H8NO4, charge -1, SMILES [NH3+][C@@H](CCC(=O)[O-])C(=O)[O-]
- L-aspartate (MNXM1364497; chebi:29991), C4H6NO4, charge -1, SMILES [NH3+][C@@H](CC(=O)[O-])C(=O)[O-]
- L-glutamine (MNXM37; chebi:58359), C5H10N2O3, charge 0, SMILES NC(=O)CC[C@H]([NH3+])C(=O)[O-]
- ATP (MNXM3; chebi:30616), C10H12N5O13P3, charge -4, SMILES NC1=NC=NC2=C1N=CN2[C@@H]1O[C@H](COP(=O)([O-])OP(=O)([O-])OP(=O)([O-])[O-])[C@@H](O)[C@H]1O
- H2O (WATER; mnx:WATER), H2O, charge 0, SMILES [H]O[H]

The same reaction in each source database:
- BiGG: AMP C10H12N5O7P + L-Asparagine + L-Glutamate + H+ + Diphosphate = L-Aspartate + ATP C10H12N5O13P3 + L-Glutamine + H2O H2O
- KEGG: ATP + L-Aspartate + L-Glutamine + H2O <=> AMP + Diphosphate + L-Asparagine + L-Glutamate
- MetaCyc: ATP + L-aspartate + L-glutamine + H2O => AMP + diphosphate + L-asparagine + L-glutamate + H+
- Rhea: L-aspartate + L-glutamine + ATP + H2O = L-asparagine + L-glutamate + AMP + diphosphate + H(+)
- ModelSEED: H2O + ATP + L-Aspartate + L-Glutamine = PPi + AMP + L-Glutamate + 2 H+ + L-Asparagine
- VMH: Water + ATP + L-aspartate + L-glutamine => h + L-glutamate + AMP + Diphosphate + L-asparagine

Names: Asparagine synthase (glutamine-hydrolysing); L-aspartate:L-glutamine amido-ligase (AMP-forming); AS; AS-B; R00578; asparagine synthase (glutamine-hydrolysing); asparagine synthetase (glutamine-hydrolysing); asparagine synthetase B; glutamine-dependent asparagine synthetase; rxn188_p; ASNSYNB-RXN.w; asparagine synthase (glutamine-hydrolyzing)
EC numbers: 6.3.5.4 (asparagine synthase (glutamine-hydrolyzing))
Source identifiers: BiGG ASNS1, KEGG R00578, MetaCyc ASNSYNB-RXN, Rhea 12228, ModelSEED rxn00416, ModelSEED rxn32227, ModelSEED rxn38046, VMH ASNS1
MetaNetX MNXR153021
